Pathway: selenocysteinyl-tRNA(Sec) biosynthesis
Organism: Pyrococcus abyssi (strain GE5 / Orsay)

Class: Aminoacyl-tRNA biosynthesis

Sub-pathway: L-seryl-tRNA(Sec) from L-serine and tRNA(Sec)
Step 1 of 1: Serine--tRNA ligase, gene serS (PYRAB13360), UniProt Q9UZ21, EC 6.1.1.11
  tRNA(Ser) + L-serine + ATP = L-seryl-tRNA(Ser) + AMP + diphosphate + H(+) [RHEA:12292]
  tRNA(Sec) + L-serine + ATP = L-seryl-tRNA(Sec) + AMP + diphosphate + H(+) [RHEA:42580]
  Location: Cytoplasm
  Evidence for the pathway: by sequence model
